MNXR122917: reaction in the MetaNetX namespace

Reaction: (2S)-2-methylbutanenitrile (MNXM3467) + a reduced flavin (MNXM728238) + O2 (MNXM735438) = 2-hydroxy-2-methylbutanenitrile (MNXM726886) + an oxidized flavin (MNXM729100) + H2O (WATER)
Not balanced or not checked.
Compounds:
- (2S)-2-methylbutanenitrile (MNXM3467; chebi:134630), C5H9N, charge 0, SMILES CC[C@H](C)C#N
- a reduced flavin (MNXM728238; chebi:62787), C12H11N4O2*, charge 0, SMILES [*]N1C2=CC(C)=C(C)C=C2NC2=C1NC(=O)NC2=O
- O2 (MNXM735438; chebi:15379), O2, charge 0, SMILES O=O
- 2-hydroxy-2-methylbutanenitrile (MNXM726886; chebi:60954), C5H9NO, charge 0, SMILES CCC(C)(O)C#N
- an oxidized flavin (MNXM729100; chebi:60531), C12H8N4O2*, charge -1, SMILES [*]N1C2=CC(C)=C(C)C=C2N=C2C(=O)[N-]C(=O)N=C21
- H2O (WATER; mnx:WATER), H2O, charge 0, SMILES [H]O[H]

The same reaction in each source database:
- MetaCyc RXN-9642: (2S)-methylbutanenitrile + a reduced [NADPH-hemoprotein reductase] + dioxygen => 2-hydroxy-2-methylbutanenitrile + H2O + an oxidized [NADPH-hemoprotein reductase]
